Organism: Rattus norvegicus
Source: PhosphoSitePlus regulatory sites

Modified sites with a known effect (1):
- Y1095 phosphorylation: PPRPPSGySQPASVC | function: molecular association, regulation | protein binding: CRKL (induced) | PMID 16284401

Protein: Kidins220 (kinase D-interacting substrate 220)
Protein type: Membrane protein, integral; Membrane protein, multi-pass; Protein kinase, regulatory subunit
UniProt: Q9EQG6
